Relations of Homo sapiens GNG2 in Comparative Toxicogenomics Database, through Pathway Commons
Pathway Commons computed the links between genes from records about chemicals. Many just mean that two genes share a chemical or a treatment in the cited papers.

GNG2 has its expression controlled by FGF2 [PMID 37664457]; NOG [PMID 27188386]; TGFB1 [PMID 30165855].
GNG2 is affected by (-)-demecolcine [PMID 23649840]; 17beta-estradiol [PMID 9973260, 15231873, 16601072, 20660070, 30165855]; 4,4'-sulfonyldiphenol [PMID 31601247]; 8-Br-cAMP [PMID 22079614]; Aflatoxin B2 alpha [PMID 30157460]; CGP 52608 [PMID 28238834]; Copper [PMID 20971185]; N-Nitrosopyrrolidine [PMID 32234424]; Vincristine [PMID 23649840]; Zinc deficiency [PMID 22171008]; aflatoxin B1 [PMID 27153756, 30157460, 32234424]; all-trans-retinoic acid [PMID 33167477]; benzo[a]pyrene [PMID 27901495, 30157460, 32234424]; benzo[e]pyrene [PMID 30157460]; bisphenol A [PMID 31601247]; bisphenol F [PMID 31601247]; cadmium atom [PMID 35301059]; dorsomorphin [PMID 27188386]; doxorubicin [PMID 29803840]; entinostat [PMID 26272509, 27188386]; fulvestrant [PMID 31601247]; ivermectin [PMID 32959892]; methapyrilene [PMID 30157460]; nickel atom [PMID 25583101]; pentanal [PMID 26079696].
GNG2 is affected by phenylmercury acetate [PMID 26272509, 27188386]; progesterone [PMID 20660070]; silicon dioxide [PMID 23806026, 25895662]; thapsigargin [PMID 22378314]; trichostatin A [PMID 24935251]; tunicamycin [PMID 22378314]; valproic acid [PMID 17292431, 24935251, 25979313, 29154799].
GNG2 is in a complex with CGA; CGB1; GNAS [PMID 15782186, 25733868]; GNB1 [PMID 7972043, 9238069, 10518015, 15782186, 16099817, 16221676 and 2 more]; GNB2 [PMID 25733868]; GNB3 [PMID 25733868]; GNB4 [PMID 25733868]; GNB5 [PMID 25733868]; LHCGR; RORA.